Reaction: UDP-N-acetyl-D-galactosamine + G00074 <=> UDP + Type IIIAb
KEGG reaction R06191

Equation:
UDP-N-acetyl-D-galactosamine + G00074 <=> UDP + Type IIIAb

Pathways:
  Glycosphingolipid biosynthesis - lacto and neolacto series (map00601)

Enzymes:
  glycoprotein-fucosylgalactoside alpha-N-acetylgalactosaminyltransferase (EC 2.4.1.40)

Orthologs:
  histo-blood group ABO system transferase (ABO, K00709): human ABO
